Causal activity model. Organism: Saccharomyces cerevisiae S288C.

1. activity of YCR041W [GO_REF:0000015]
   occurs in: cellular_component [GO_REF:0000015]
   part of: biological_process [GO_REF:0000015]

Gene products: YCR041W

Model: enabled by YCR041W Scer